Complex: SLC29A1-STOM complex
Species: Homo sapiens
Database: CORUM
Description: Stomatin may play a role in recruiting the nucleoside transporter SLC29A1 to special, lipid raft-like domains thereby modulating the activity.
Functions: regulation of adenosine transport; regulation of monoatomic ion transmembrane transport
Cell line: erythrocyte membranes
Purification: mass spectrometry studies of complexes
Reference: PMID 23219802

Subunits (2):
- STOM (stomatin): Stomatin
- SLC29A1 (solute carrier family 29 member 1 (Augustine blood group)): Equilibrative nucleoside transporter 1
